Pathway figure: Protein expression profile changes of lung tissue in patients with pulmonary hypertension
Paper: Protein expression profile changes of lung tissue in patients with pulmonary hypertension. Min Wu, et al. PeerJ. 2020;8:e8153. PMC6996500, F7
Possible Homo sapiens genes, matched automatically to the figure's text: DMD, RYR2, DSP, DSC2

Caption: Upregulated proteins are highlighted in red boxes.
